psn (ZFIN:ZDB-GENE-080317-1)
GO-CAM causal activity model. Organism: Danio rerio.

Annotated activities:
- ZDB-GENE-080317-1 acts causally upstream of or within blood vessel morphogenesis [mutant phenotype: PMID 17531218]